CTBP1: pathway-derived functional interactions
Reactome functional interaction network. Organism: Homo sapiens.

CTBP1 inhibits (-) [inhibition, same complex, shared input] CTNNB1.
CTBP1 inhibits (-) [inhibition, same complex] SMAD4.
CTBP1 inhibits (-) [inhibition] SMAD2.
CTBP1 inhibits (-) and is acted on by [activation, inhibition, same complex, same reaction] CREBBP.
CTBP1 inhibits (-) and is acted on by [activation, inhibition, shared input] NOTCH1.
CTBP1 inhibits (-) and is acted on by [activation, inhibition] CITED1, EP300.
CTBP1 is acted on by [activation, same complex, same reaction, shared input] HDAC1.
CTBP1 is acted on by [activation, same complex] RBPJ.
CTBP1 is acted on by [activation] UBE2D1, UBE3A.
CTBP1 is acted on by [catalysis, same complex, shared input] CBX4.
CTBP1 is acted on by [catalysis] BMI1, CBX2, CBX8, PCGF2, PHC1, PHC2, PHC3, RING1, RNF2, SCMH1.
CTBP1 is functionally linked, without direction, to [predicted, same complex, shared input] ZEB1.
CTBP1 is functionally linked, without direction, to [same complex, same reaction, shared input] LEF1, TCF7L2, TLE1.
CTBP1 is functionally linked, without direction, to [same complex, same reaction] HNF1A, HNF4A, NCOA3, TLE5.
CTBP1 is functionally linked, without direction, to [same complex, shared input] APC, BTRC, E2F4, NOS3, RB1, SUMO1, TFDP1.
CTBP1 is functionally linked, without direction, to [same complex] BRCA1, HDAC2, KDM1A, RBBP4, RBBP7, RBBP8, SAP18, SAP30, SIN3A, SIN3B, SPEN, TGIF1.
CTBP1 is functionally linked, without direction, to [same reaction] TLE2, TLE3, TLE4.
CTBP1 is functionally linked, without direction, to [shared input] ASH2L, ATM, BCL9, BCL9L, H2AX, KMT2D, MDC1, MEN1, MRE11, NBN, PYGO1, PYGO2, RAD50, RBBP5, RNF8, SUMO2, SUMO3, TP53BP1, UBE2I.
CTBP1 is inhibited by (-) [inhibition] NLK.